Alg8, ALG8, alpha-1,3-glucosyltransferase (Rattus norvegicus)

Lipid-related gene in the LIPID MAPS Proteome Database (LMP013097). Gene ID 293129. UniProt Q497D1.

Map Location: 1q32
KEGG pathways: Metabolic pathways; N-Glycan biosynthesis; N-glycan precursor biosynthesis
GO function: transferase activity, transferring hexosyl groups (IEA)
GO component: endoplasmic reticulum membrane (IEA)
Domains: Glycosyl transferase, ALG6/ALG8